Defa4 (MGI:MGI:99584)
GO-CAM causal activity model. Organism: Mus musculus.

Annotated activities:
- Defa4 acts causally upstream of or within defense response to bacterium [PMID 7927786]
- Defa4 acts causally upstream of or within antibacterial humoral response [PMID 21041494]
- Defa4 acts causally upstream of or within disruption of plasma membrane integrity in another organism [PMID 20056603]
- Defa4 has phospholipid binding [PMID 12574157]
Other statements:
- Defa4 (located in extracellular region) [PMID 21041494]